Relations of Homo sapiens RUNX2 in Comparative Toxicogenomics Database, through Pathway Commons
Pathway Commons computed the links between genes from records about chemicals. Many just mean that two genes share a chemical or a treatment in the cited papers.

RUNX2 controls expression of BRF1 [PMID 32198086]; CDKN1A [PMID 7664346, 8242752, 8343963, 8988173, 11231058, 12086670 and 19 more].
RUNX2 has its expression controlled by ARL6 [PMID 32522577]; BMP2; BMP4 [PMID 36453845]; CEBPA [PMID 32623605]; CTNNB1 [PMID 26478571]; CYP27B1 [PMID 21542014]; DKK1 [PMID 26478571, 26482937]; EGF [PMID 24758408]; EPO [PMID 30894315]; ESR1 [PMID 10215629, 21931630, 22422618, 23403054, 23943595, 32198086]; EZH2 [PMID 26424790]; FOXO3; IL1B [PMID 22155307]; JUN [PMID 32198086]; MAP1LC3B [PMID 23111315]; MAPK8 [PMID 32198086]; MIR21 [PMID 34942272]; NOG [PMID 27188386]; PARG [PMID 22940495]; PARP1 [PMID 22940495]; PIK3CA [PMID 20453058]; PRKD2 [PMID 36740185]; SIRT1; TGFB1 [PMID 30165855].
RUNX2 has its state changed by CD247 [PMID 17293108, 24792400]; CD28 [PMID 17293108, 24792400]; CD3D [PMID 17293108, 24792400]; CD3E [PMID 17293108, 24792400]; CD3G [PMID 17293108, 24792400]; CYP27B1 [PMID 16494812, 17293108, 21542014, 26704532]; FGF23 [PMID 15264182, 15917335, 16020653, 17293108]; GC [PMID 6894152, 17293108]; PTH [PMID 15891005, 17293108].
RUNX2 is affected by (-)-epigallocatechin 3-gallate [PMID 22079256]; 1,4-benzoquinone [PMID 22960397]; 17beta-estradiol [PMID 16202921, 17689939, 20660070, 24758408, 30165855, 31614463 and 2 more]; 2,3,7,8-tetrachlorodibenzodioxine [PMID 17586704, 20819909, 22903824, 23625689, 24704097, 26159488 and 4 more]; 2,4-di-tert-butylphenol [PMID 36682590]; 2-(2-amino-3-methoxyphenyl)chromen-4-one [PMID 17689939, 38000455]; 2-Hydroxy-6-(8,11,14-pentadecatrienyl)benzoic acid [PMID 24819975]; 4,4'-sulfonyldiphenol [PMID 36565802]; Arsenic [PMID 25304211]; Arsenic Trioxide [PMID 20458559, 22465848]; BKM120 [PMID 36139627]; Bisphenol B [PMID 32387340]; CGP 52608 [PMID 28238834]; CH-223191 [PMID 23625689]; Chitosamine [PMID 20458730]; DDT [PMID 25014179]; Ginkgoic acid [PMID 24819975]; Glucosamine [PMID 20458730]; Glucose [PMID 30894315, 32643284, 33450223, 38000455]; Indeno[1,2,3-cd]pyrene [PMID 32251684]; L-ascorbic acid [PMID 17274723, 17692823, 20530736, 26424790, 28105418, 36682590]; L-ascorbic acid 2-phosphate [PMID 22940495, 23111315, 34562440, 34575692, 35738543]; Licochalcone B [PMID 33647349]; N(alpha)-methyl-L-tryptophan [PMID 31054353]; N-acetyl-L-cysteine [PMID 19017541].
RUNX2 is affected by Resveratrol [PMID 16813520, 17689939, 19665018, 21713995, 21745208]; Rosiglitazone [PMID 17993761]; S-(1,2-dichlorovinyl)-L-cysteine [PMID 33725128]; U0126 [PMID 36740185, 37562720]; Y-27632 [PMID 35388712]; aflatoxin B1 [PMID 27153756, 30157460, 32234424]; all-trans-retinoic acid [PMID 15498508, 16350840, 21934132, 24819975, 33167477]; ammonium chloride [PMID 23111315]; anthra[1,9-cd]pyrazol-6(2H)-one [PMID 32198086]; arsenite(3-) [PMID 23974009]; bafilomycin A1 [PMID 23111315]; benzene [PMID 22960397]; benzo[a]pyrene [PMID 27901495]; benzo[a]pyrene diol epoxide I [PMID 19150397, 20382639]; berberine [PMID 26478571]; bis(2-ethylhexyl) phthalate [PMID 31163220]; bisphenol A [PMID 23900028, 25181051, 30075455, 30816183, 30951980, 31601247 and 5 more]; cadmium atom [PMID 20570719, 32522577, 35301059, 36453845]; cadmium dichloride [PMID 19017541, 22019892, 25596134, 31809235]; calcidiol [PMID 21542014]; calciol [PMID 17692823, 22940495]; calcitriol [PMID 16002434, 17293108, 21542014, 26485663, 28105418]; cannabidiol [PMID 32656944, 33872753]; chitosan [PMID 25246786]; chloroacetaldehyde [PMID 25596134].
RUNX2 is affected by chloroquine [PMID 23111315]; cidofovir anhydrous [PMID 25596134]; cisplatin [PMID 25596134, 27392435]; clodronic acid [PMID 25596134]; cordycepin [PMID 34575692]; crocidolite asbestos [PMID 18687144]; curcumin [PMID 15129424]; dexamethasone [PMID 22940495, 23111315, 25047013, 26424790, 27387537, 31709877 and 4 more]; dioxygen [PMID 25596134]; dorsomorphin [PMID 23111315, 27188386]; estrogen [PMID 10215629, 21931630, 22422618, 23403054, 23943595, 25014179]; ethanol [PMID 32198086]; fluoride salt [PMID 20709135]; fulvestrant [PMID 17689939, 26362186]; glycerol 1-phosphate [PMID 36682590]; glycerol 2-phosphate [PMID 17692823, 22940495, 23111315, 26424790, 34562440, 34575692 and 1 more]; gold molecular entity [PMID 34973136]; hydrogen chloride [PMID 17183249]; hydrogen peroxide [PMID 26482937]; hydroquinone [PMID 22960397]; isonicotinamide [PMID 21745208]; ketoconazole [PMID 21542014]; lead nitrate [PMID 35738543]; melatonin [PMID 20738756, 38000455]; mercury dibromide [PMID 27188386].
RUNX2 is affected by metformin [PMID 37409753]; myo-inositol hexakisphosphate [PMID 38000455]; naringin [PMID 21741227, 23596885, 24915843, 26482937]; notoginsenoside R1 [PMID 26362186]; ochratoxin A [PMID 30559759]; panobinostat [PMID 27188386]; paracetamol [PMID 29067470]; perfluorononanoic acid [PMID 32588087]; perfluorooctane-1-sulfonic acid [PMID 32588087, 36864359]; phenylmercury acetate [PMID 26272509, 27188386]; phorbol 13-acetate 12-myristate [PMID 37562720]; picene [PMID 32251684]; poly(ethylene glycol) [PMID 24888373]; potassium chromate [PMID 22079256]; progesterone [PMID 20660070]; pyrrolidine dithiocarbamate [PMID 34575692]; quercetin [PMID 16996034, 17243115, 26053266, 26136938]; rotenone [PMID 29331484]; rutin [PMID 34562440]; silicon dioxide [PMID 25895662]; simvastatin [PMID 20381859]; sirolimus [PMID 23111315]; sodium arsenite [PMID 29301061]; sodium fluoride [PMID 24300170, 26339601, 34942272, 35218729, 36063856]; sotorasib [PMID 36139627].
RUNX2 is affected by tamibarotene [PMID 15498508]; tebuconazole [PMID 30458266]; trametinib [PMID 36139627]; trichostatin A [PMID 24935251]; triclosan [PMID 30510588]; valproic acid [PMID 23179753, 24383497, 24935251, 26272509, 27188386, 28001369 and 2 more]; zoledronic acid [PMID 25596134].
RUNX2 is in a complex with BRD4; FOXO3; RORA; SIRT1; VDR.